Copper
Tubifex tubifex, Comparative Toxicogenomics Database, MeSH D003300

Copper results in increased activity of protein:
- CAT (PMID 16330073)
